Pathway: protein glycosylation
Organism: Trichophyton mentagrophytes (strain ATCC MYA-4681 / CBS 112371) (Arthroderma benhamiae)

Class: Protein modification

Member: Probable mannosyl-oligosaccharide alpha-1,2-mannosidase ARB_00035, gene ARB_00035, UniProt D4AV26, EC 3.2.1.113
  N(4)-(alpha-D-Man-(1->2)-alpha-D-Man-(1->2)-alpha-D-Man-(1->3)-[alpha-D-Man-(1->2)-alpha-D-Man-(1->3)-[alpha-D-Man-(1->2)-alpha-D-Man-(1->6)]-alpha-D-Man-(1->6)]-beta-D-Man-(1->4)-beta-D-GlcNAc-(1->4)-beta-D-GlcNAc)-L-asparaginyl-[protein] (N-glucan mannose isomer 9A1,2,3B1,2,3) + 4 H2O = N(4)-(alpha-D-Man-(1->3)-[alpha-D-Man-(1->3)-[alpha-D-Man-(1->6)]-alpha-D-Man-(1->6)]-beta-D-Man-(1->4)-beta-D-GlcNAc-(1->4)-beta-D-GlcNAc)-L-asparaginyl-[protein] (N-glucan mannose isomer 5A1,2) + 4 beta-D-mannose [RHEA:56008]
  N(4)-(alpha-D-Man-(1->2)-alpha-D-Man-(1->2)-alpha-D-Man-(1->3)-[alpha-D-Man-(1->3)-[alpha-D-Man-(1->2)-alpha-D-Man-(1->6)]-alpha-D-Man-(1->6)]-beta-D-Man-(1->4)-beta-D-GlcNAc-(1->4)-beta-D-GlcNAc)-L-asparaginyl-[protein] (N-glucan mannose isomer 8A1,2,3B1,3) + 3 H2O = N(4)-(alpha-D-Man-(1->3)-[alpha-D-Man-(1->3)-[alpha-D-Man-(1->6)]-alpha-D-Man-(1->6)]-beta-D-Man-(1->4)-beta-D-GlcNAc-(1->4)-beta-D-GlcNAc)-L-asparaginyl-[protein] (N-glucan mannose isomer 5A1,2) + 3 beta-D-mannose [RHEA:56028]
  Cofactors: Ca(2+), Mg(2+)
  Location: Secreted
  Function: Involved in the maturation of Asn-linked oligosaccharides. Progressively trim alpha-1,2-linked mannose residues from Man(9)GlcNAc(2) to produce Man(5)GlcNAc(2).
  Evidence for the pathway: by similarity
Member: Chitobiosyldiphosphodolichol beta-mannosyltransferase, gene ARB_01551, UniProt D4AZD1, EC 2.4.1.142
  an N,N'-diacetylchitobiosyl-diphospho-di-trans,poly-cis-dolichol + GDP-alpha-D-mannose = a beta-D-Man-(1->4)-beta-D-GlcNAc-(1->4)-alpha-D-GlcNAc-diphospho-di-trans,poly-cis-dolichol + GDP + H(+) [RHEA:13865]
  Location: Endoplasmic reticulum membrane; Single-pass type II membrane protein
  Evidence for the pathway: by similarity
